Ligand: S4-1
Type: synthetic organic

Targets:
- programmed cell death 1 ligand 1 (inhibitor, binding; pKd 7.2; human; PMID 36579489)
- programmed cell death 1 ligand 1 (inhibitor, inhibition; pIC50 8.2; human; PMID 36579489)